Protein: BST2 (bone marrow stromal cell antigen 2)
Species: Homo sapiens
Database: PhosphoSitePlus regulatory sites
Protein type: Cell development/differentiation; Membrane protein, GPI anchor; Membrane protein, integral
UniProt: Q10589

Modified sites with a known effect (1):
- K18 ubiquitylation: VPMEDGDkRCKLLLG | function: protein degradation; intracellular localization | note: inhibits BST2-mediated restriction on the release of KSHV and HIV-1 viral particles | PMID 20419159
